An enzyme

Reaction:
- Endolytic cleavage of (1->4)-beta-galactosaminic bonds between N-acetylgalactosamine and either D-glucuronic acid or L-iduronic acid to produce a mixture of Delta4-unsaturated oligosaccharides of different sizes that are ultimately degraded to Delta4-unsaturated tetra- and disaccharides

Reactions in KEGG:
- Dermatan 4-sulfate <=> n 4-Deoxy-beta-D-gluc-4-enuronosyl-(1,3)-N-acetyl-D-galactosamine 4-sulfate (R10871)
- Chondroitin 4-sulfate <=> n 4-Deoxy-beta-D-gluc-4-enuronosyl-(1,3)-N-acetyl-D-galactosamine 4-sulfate (R10870)
- Chondroitin 6-sulfate <=> n 4-Deoxy-beta-D-gluc-4-enuronosyl-(1,3)-N-acetyl-D-galactosamine 6-sulfate (R10872)

The enzyme described above: chondroitin-sulfate-ABC endolyase
EC 4.2.2.20
Class: Lyases > Carbon-oxygen lyases > Acting on polysaccharides
Systematic name: chondroitin-sulfate-ABC endolyase
Also called: chondroitinase (ambiguous); chondroitin ABC eliminase (ambiguous); chondroitinase ABC (ambiguous); chondroitin ABC lyase (ambiguous); chondroitin sulfate ABC lyase (ambiguous); ChS ABC lyase (ambiguous); chondroitin sulfate ABC endoeliminase; chondroitin sulfate ABC endolyase; ChS ABC lyase I

Comment:
- This enzyme degrades a variety of glycosaminoglycans of the chondroitin-sulfate- and dermatan-sulfate type. Chondroitin sulfate, chondroitin-sulfate proteoglycan and dermatan sulfate are the best substrates but the enzyme can also act on hyaluronan at a much lower rate. Keratan sulfate, heparan sulfate and heparin are not substrates. In general, chondroitin sulfate (CS) and dermatan sulfate (DS) chains comprise a linkage region, a chain cap and a repeat region. The repeat region of CS is a repeating disaccharide of glucuronic acid (GlcA) and N-acetylgalactosamine (GalNAc) [-4)GlcA(beta1-3)GalNAc(beta1-]n, which may be O-sulfated on the C-4 and/or C-6 of GalNAc and C-2 of GlcA. GlcA residues of CS may be epimerized to iduronic acid (IdoA) forming the repeating disaccharide [-4)IdoA(alpha1-3)GalNAc(beta1-]n of DS. Both the concentrations and locations of sulfate-ester substituents vary with glucosaminoglycan source [5]. The related enzyme EC 4.2.2.21, chondroitin-sulfate-ABC exolyase, has the same substrate specificity but removes disaccharide residues from the non-reducing ends of both polymeric chondroitin sulfates and their oligosaccharide fragments produced by EC 4.2.2.20 [4].

Orthologs:
- chondroitin-sulfate-ABC endolyase/exolyase (K08961)

History:
- EC 4.2.2.20 created 2006 (EC 4.2.2.4 created 1972, part-incorporated 2006 (EC 4.2.99.6 created 1965, part incorporated 1976))

References:
- Yamagata T et al. Purification and properties of bacterial chondroitinases and chondrosulfatases. J Biol Chem 243:1523-35 (1968) PMID:5647268
- Saito H et al. Enzymatic methods for the determination of small quantities of isomeric chondroitin sulfates. J Biol Chem 243:1536-42 (1968) PMID:4231029
- Suzuki S et al. Formation of three types of disulfated disaccharides from chondroitin sulfates by chondroitinase digestion. J Biol Chem 243:1543-50 (1968) PMID:5647269
- Hamai A et al. Two distinct chondroitin sulfate ABC lyases. An endoeliminase yielding tetrasaccharides and an exoeliminase preferentially acting on oligosaccharides. J Biol Chem 272:9123-30 (1997) PMID:9083041
- Huckerby TN et al. Characterization of oligosaccharides from the chondroitin/dermatan sulfates. 1H-NMR and 13C-NMR studies of reduced trisaccharides and hexasaccharides. FEBS J 272:6276-86 (2005) PMID:16336265
